Adenine nucleotide metabolism and synthesis via the purine salvage pathway
The Purine Salvage Pathway and the Restoration of Cerebral ATP: Implications for Brain Slice Physiology and Brain Injury. Bruno G. Frenguelli. Neurochem Res. 2019;44(3):661-675. PMC6420432, F1

Adenine nucleotide metabolism and synthesis via the purine salvage pathway. ATP breakdown results in the production of adenosine (ADO) and other metabolites that can be lost from the brain via equilibrative nucleoside transporters (light grey spheres) into the blood. The purine salvage pathway restores adenine nucleotide levels via HPRT (hypoxanthine to IMP) and APRT (adenine to AMP). These reactions require PRPP, a product of the pentose phosphate pathway from which ribose-5-phosphate emerges. Ribose-5-phosphate can be formed directly from d-ribose by ribokinase (10), or via isomerisation of inosine (INO)-derived ribose-1-phosphate (14), thereby increasing PRPP levels. Adenine and d-ribose feed into the salvage pathway and increase tissue ATP levels via adenylate kinase-mediated phosphorylation of AMP and thence to ATP (3). AMP can also be formed from adenosine via adenosine kinase (5). Allopurinol (Allo), following its conversion to oxypurinol (8), prevents the breakdown of hypoxanthine (HX) to xanthine (X), and from xanthine to uric acid (U). Uric acid has its own bidirectional transporter (dark grey sphere). Creatine can buffer the decline in ATP levels via creatine kinase-catalysed substrate-level phosphorylation of ADP (1). 1 creatine kinase; 2 ATPases; 3 adenylate kinases; 4 5′nucleotidase; 5 adenosine kinase; 6 adenosine deaminase; 7 purine nucleoside phosphorylase; 8 xanthine oxidase; 9 ribulose 5-phosphate isomerase; 10 ribokinase; 11 phosphoribosylpyrophosphate synthetase; 12 adenylosuccinate synthetase; 13 adenylosuccinate lyase; 14 phosphopentomutase; APRT adenine phosphoribosyltransferase; HPRT hypoxanthine–guanine phosphoribosyltransferase; PRPP phosphoribosyl pyrophosphate. Adenine/d-ribose (red), creatine (green) and allopurinol (blue) are colour-coded as they appear in subsequent figures. (Color figure online)
